BCL6-HDAC7 complex
Homo sapiens, CORUM

Transcriptional repression by BCL6 is thought to be achieved in part by recruiting a repressor complex containing histone deacetylases.

Functions: histone deacetylase activity; nucleus; DNA topological change; B cell differentiation; negative regulation of DNA-templated transcription; chromosome organization
Cell line: U2OS osteosarcoma-derived UTA-L cells
Purification: anti tag coimmunoprecipitation
Reference: PMID 11929873

Subunits (2):
- BCL6 (BCL6 transcription repressor): B-cell lymphoma 6 protein
- HDAC7 (histone deacetylase 7): Histone deacetylase 7
